Regulon: Desal_3745 regulon
Organism: Desulfovibrio salexigens DSM 2638
Source: RegPrecise 3
Regulator type: Transcription factor
Size: 2 genes in 2 operons
Method: comparative genomics reconstruction; positions are relative to the first gene's start codon
Biological process: Metabolite transport
Regulator family: GntR/Others
Regulator locus tag: Desal_3745
Regulog: Desal_3745 - Desulfovibrionales

Regulated operons:
- Desal_3746. Site: TTTGACTGCATACAATGTCAAG at -235 (score 6.3). Genes: Desal_3746: Lysine exporter protein (LYSE/YGGA).
- Desal_3745. Site: CTTGACATTGTATGCAGTCAAA at -37 (score 6.3). Genes: Desal_3745: Transcriptional regulator, GntR family.
